MNXR119057: coenzyme F420H2 oxidase

Reaction: 2 a reduced factor 420 (MNXM5291) + O2 (MNXM735438) = 2 an oxidized factor 420 (MNXM737667) + 2 H2O (WATER)
Not balanced or not checked.
Compounds:
- a reduced factor 420 (MNXM5291; metacycM:Reduced-Factor-F420), C19H22N3O11P*, charge -1, SMILES [*]C(=O)[C@H](C)OP(=O)([O-])OC[C@@H](O)[C@@H](O)[C@@H](O)CN1C2=CC(O)=CC=C2CC2=C1NC(=O)NC2=O
- O2 (MNXM735438; chebi:15379), O2, charge 0, SMILES O=O
- an oxidized factor 420 (MNXM737667; metacycM:Oxidized-Factor-F420), C19H20N3O11P*, charge -1, SMILES [*]C(=O)[C@H](C)OP(=O)([O-])OC[C@@H](O)[C@@H](O)[C@@H](O)CN1C2=CC(O)=CC=C2C=C2C(=O)NC(=O)N=C21
- H2O (WATER; mnx:WATER), H2O, charge 0, SMILES [H]O[H]
EC numbers: 1.5.3.22 (coenzyme F420H2 oxidase)

The same reaction in each source database:
- MetaCyc RXN-14991: 2 a reduced factor 420 + dioxygen => 2 an oxidized factor 420 + 2 H2O
- ModelSEED rxn42219: O2 + 2 Reduced-Factor-F420 = 2 H2O + 2 H+ + 2 Oxidized-Factor-F420
